ANKMY1 (Homo sapiens): relations recorded in Comparative Toxicogenomics Database
Gene-to-gene relations here were derived automatically, often by joining two papers through a shared chemical. They need not mean that one gene acts on the other.

ANKMY1 is affected by Arsenic [PMID 25304211]; CGP 52608 [PMID 28238834]; arsenite(3-) [PMID 23974009]; benzo[a]pyrene [PMID 27901495, 30157460]; bisphenol A [PMID 31601247]; cisplatin [PMID 27392435]; fulvestrant [PMID 31601247]; iron dichloride [PMID 35984750]; silicon dioxide [PMID 25351596]; succimer [PMID 26378955]; sunitinib [PMID 31533062]; valproic acid [PMID 29154799].
ANKMY1 is in a complex with RORA.